Curated chemical-gene interactions, Comparative Toxicogenomics Database
Organism: Rattus norvegicus

Interactions in context:
- [huanglian-jie-du decoction results in increased abundance of the compound] which results in increased expression of ANG protein (PMID 27435384)
- [huanglian-jie-du decoction results in increased abundance of the compound] which results in increased expression of ANG2 protein (PMID 27435384)

Effects on cell and tissue processes:
- [huanglian-jie-du decoction results in increased abundance of the compound] which results in increased cerebral cortex neuron differentiation, in Cerebral Cortex, Neurons (PMID 27435384)

Compound: Iridoids (MeSH D039823)
